MNXR151670: Cyanide sulfurtransferase

Reaction: thiosulfate + hydrogen cyanide = thiocyanate + 2 H(+) + sulfite
Mass and charge balanced.
Compounds:
- thiosulfate (MNXM1094289; chebi:33542), HO3S2, charge -1, SMILES [H]SS(=O)(=O)[O-]
- hydrogen cyanide (MNXM727657; chebi:18407), CHN, charge 0, SMILES [H]C#N
- thiocyanate (MNXM1363636; chebi:18022), CNS, charge -1, SMILES N#C[S-]
- H(+) (MNXM1; mnx:PROTON), H, charge 1, SMILES [H+]
- sulfite (MNXM726339; chebi:17359), O3S, charge -2, SMILES O=S([O-])[O-]
EC numbers: 2.8.1.1 (thiosulfate sulfurtransferase)

The same reaction in each source database:
- BiGG CYANST (Cyanide sulfurtransferase): H+ + Sulfite + Thiocyanate = Hydrogen cyanide + Thiosulfate
- BiGG CYANSTm (Cyanide sulfurtransferase, mitochondrial): H+ + Sulfite + Thiocyanate = Hydrogen cyanide + Thiosulfate
- BiGG CYANSTpp (Cyanide sulfurtransferase (periplasmic)): H+ + Sulfite + Thiocyanate = Hydrogen cyanide + Thiosulfate
- MetaCyc THIOSULFATE-SULFURTRANSFERASE-RXN: thiosulfate + hydrogen cyanide => 2 H+ + sulfite + thiocyanate
- Rhea 16881: thiosulfate + hydrogen cyanide = thiocyanate + sulfite + 2 H(+)
- ModelSEED rxn01416 (thiosulfate:cyanide sulfurtranserase; Cyanide sulfurtransferase; R01931; Rhodanese; Thiosulfate Sulfurtransferase; Thiosulfate cyanide transsulfurase; Thiosulfate sulfurtransferase; Thiosulfate thiotransferase; rhodanase; thiosulfate cyanide transsulfurase; thiosulfate sulfurtransferase; thiosulfate thiotransferase; thiosulfate:cyanide sulfurtransferase): HCN + H2S2O3 = H+ + Sulfite + Thiocyanate
- ModelSEED rxn27322 (thiosulfate thiotransferase; Cyanide sulfurtransferase; Rhodanese; THIOSULFATE-SULFURTRANSFERASE-RXN.c; Thiosulfate Sulfurtransferase; Thiosulfate cyanide transsulfurase; Thiosulfate sulfurtransferase; Thiosulfate thiotransferase; rhodanase; thiosulfate cyanide transsulfurase; thiosulfate sulfurtransferase; thiosulfate:cyanide sulfurtranserase; thiosulfate:cyanide sulfurtransferase): HCN + H2S2O3 = H+ + Sulfite + Thiocyanate
- ModelSEED rxn27323 (thiosulfate thiotransferase; Cyanide sulfurtransferase; Rhodanese; THIOSULFATE-SULFURTRANSFERASE-RXN.p; Thiosulfate Sulfurtransferase; Thiosulfate cyanide transsulfurase; Thiosulfate sulfurtransferase; Thiosulfate thiotransferase; rhodanase; thiosulfate cyanide transsulfurase; thiosulfate sulfurtransferase; thiosulfate:cyanide sulfurtranserase; thiosulfate:cyanide sulfurtransferase): HCN + H2S2O3 = H+ + Sulfite + Thiocyanate
- ModelSEED rxn29010 (rhodanase; Cyanide sulfurtransferase; Rhodanese; THIOSULFATE-SULFURTRANSFERASE-RXN.d; Thiosulfate Sulfurtransferase; Thiosulfate cyanide transsulfurase; Thiosulfate sulfurtransferase; Thiosulfate thiotransferase; thiosulfate cyanide transsulfurase; thiosulfate sulfurtransferase; thiosulfate thiotransferase; thiosulfate:cyanide sulfurtranserase; thiosulfate:cyanide sulfurtransferase): HCN + H2S2O3 = H+ + Sulfite + Thiocyanate
- ModelSEED rxn32295 (Thiosulfate sulfurtransferase; Cyanide sulfurtransferase; Rhodanese; Thiosulfate Sulfurtransferase; Thiosulfate cyanide transsulfurase; Thiosulfate thiotransferase; rhodanase; rxn1565_m; thiosulfate cyanide transsulfurase; thiosulfate sulfurtransferase; thiosulfate thiotransferase; thiosulfate:cyanide sulfurtranserase; thiosulfate:cyanide sulfurtransferase): HCN + H2S2O3 = H+ + Sulfite + Thiocyanate
- VMH RE1691M: hydrogen cyanide + thiosulfate(2-) => h + Sulfite + thiocyanate
- VMH THSFST: thiosulfate(2-) + hydrogen cyanide => h + Sulfite + thiocyanate
